Candidate Homo sapiens genes, from OCR of the figure and alias matching: SMAD7, SMAD2, SMAD4, PPM1A, SMURF2

Caption: The dashed arrows indicate those reactions which are modeled in black box. The red arrows indicate the negative regulatory effects: (1) PPM1A dephosphorylating phospho-R-Smad; (2) Smurf2 induced proteasome degradation of phospho-R-Smad; (3) I-Smad induced receptor inhibition; (4) PPM1A upregulation by Smad signaling.
Paper: The Self-Limiting Dynamics of TGF-β Signaling In Silico and In Vitro, with Negative Feedback through PPM1A Upregulation. Junjie Wang, et al. PLoS Comput Biol. 2014 Jun;10(6):e1003573. PMC4105941, F1
Pathway figure: The Self-Limiting Dynamics of TGFB Signaling In Silico and In Vitro, with Negative Feedback through PPM1A Upregulation
